Ortholog: Pneumoviridae RNA-directed RNA polymerase L
KEGG ortholog K26133
Symbol: L
EC: 2.7.7.48, 3.6.1.-, 2.7.7.88, 2.1.1.375

Functional classification:
KEGG Orthology (KO) > Brite Hierarchies > Viral protein families > Viral proteins
Enzymes > 2. Transferases > 2.1  Transferring one-carbon groups > 2.1.1  Methyltransferases > 2.1.1.375  NNS virus cap methyltransferase
Enzymes > 2. Transferases > 2.7  Transferring phosphorus-containing groups > 2.7.7  Nucleotidyltransferases > 2.7.7.48  RNA-directed RNA polymerase
Enzymes > 2. Transferases > 2.7  Transferring phosphorus-containing groups > 2.7.7  Nucleotidyltransferases > 2.7.7.88  GDP polyribonucleotidyltransferase
Viral proteins > -ssRNA viruses > Human respiratory syncytial virus (Human orthopneumovirus)

Cross-references:
GO: 0003968 0004482

References:
Noton SL et al. Factors affecting de novo RNA synthesis and back-priming by the respiratory syncytial virus polymerase. Virology 462-463:318-27 (2014) doi:10.1016/j.virol.2014.05.032
